# Inositol hexakisphosphate kinase 1 (IP6K1, UniProt Q92551)

Organism: Homo sapiens
EC: 2.7.4.21

## Function
Converts inositol hexakisphosphate (InsP6) to diphosphoinositol pentakisphosphate (InsP7/PP-InsP5). Converts 1,3,4,5,6-pentakisphosphate (InsP5) to PP-InsP4.

## Reactions catalysed
3-(3,4-Dihydroxyphenyl)lactic acid + Adenosine triphosphate => 5-Diphosphoinositol pentakisphosphate + Adenosine diphosphate
Myo-inositol hexakisphosphate + Adenosine triphosphate => 5-Diphosphoinositol pentakisphosphate + Adenosine diphosphate